Maduropeptin biosynthetic gene cluster (DoBISCUIT) (part 3 of 3)

Organism: Actinomadura madurae; strain ATCC 39144

- mdpE8 (Madu_00380, AY271660 59077-58508, -): hypothetical protein. 5.4 hypothetical protein
  PMID 17918933: Characterization of the maduropeptin biosynthetic gene cluster from Actinomadura madurae ATCC 39144 supporting a unifying paradigm for enediyne biosynthesis. (J Am Chem Soc. , 2007) Curator's comment: Maduropeptin生合成遺伝子クラスターの報告 mdpE8: Unknown 12ORFs(MdpE through MdpE11)がenediyne coreの生合成に関与するとしている。 機能解析はされていない。
- mdpR1 (Madu_00390, AY271660 59561-60574, +): putative transcriptional regulator. 4.1 transcriptional regulator
  PMID 17918933: Characterization of the maduropeptin biosynthetic gene cluster from Actinomadura madurae ATCC 39144 supporting a unifying paradigm for enediyne biosynthesis. (J Am Chem Soc. , 2007) Curator's comment: Maduropeptin生合成遺伝子クラスターの報告 mdpR1: Regulatory protein 配列解析から、mdpR1-mdpR4はtransport, regulation, and resistanceに関連すると推定している。MdpR1, MdpR2, MdpR3は、C-1027, Neocarzinostatin clusterにhomolog geneあり。 MdpR1は、StrR family of regulatory proteinsに属すると推測している。 機能解析はされていない。 Related Reference ACC Q8GI86 PmId PMID 12617515: kasT gene of Streptomyces kasugaensis M338-M1 encodes a DNA-binding protein which binds to intergenic region of kasU-kasJ in the kasugamycin biosynthesis gene cluster. (J Antibiot (Tokyo). , 2002) Curator's comment: Streptomyces kasugaensis Transcriptional regulator protein_kasT KSM transporter genes (kasKLM)をエンコードするkasKの上流にkasT, kasU, kasJの遺伝子を同定している。kasTについては、中央領域にhelix-turn-helix motif を持ち、fusion protein (Trx-KasT) を使ってDNA結合実験を行ったところ、kasU-kasJ間のintergenic regionへの結合が確認されたことから、KasTは autoregulatorではないがkasugamycin biosynthesis gene cluster特異的なregulatorであると推測している。 ACC Q8GME5 NITE C1027_00480 PmId PMID 19159491: Role of sgcR3 in positive regulation of enediyne antibiotic C-1027 production of Streptomyces globisporus C-1027. (BMC Microbiol. , 2009) PMID 20551990: Manipulation of pathway regulation in Streptomyces globisporus for overproduction of the enediyne antitumor antibiotic C-1027. (J Antibiot (Tokyo). , 2010) PMID 21250756: Improvement of the enediyne antitu
- mdpR2 (Madu_00400, AY271660 60834-61589, +): putative AraC family transcriptional regulator. 4.1 transcriptional regulator
  PMID 17918933: Characterization of the maduropeptin biosynthetic gene cluster from Actinomadura madurae ATCC 39144 supporting a unifying paradigm for enediyne biosynthesis. (J Am Chem Soc. , 2007) Curator's comment: Maduropeptin生合成遺伝子クラスターの報告 mdpR2: Transcription regulatory protein 配列解析から、mdpR1-mdpR4はtransport, regulation, and resistanceに関連すると推定している。MdpR1, MdpR2, MdpR3は、C-1027, Neocarzinostatin clusterにhomolog geneあり。 MdpR2は、AraC-type transcriptional regulatory proteinsに属するとしている。 機能解析はされていない。 Related Reference ACC Q8GME4 NITE C1027_00490 PmId PMID 19159491: Role of sgcR3 in positive regulation of enediyne antibiotic C-1027 production of Streptomyces globisporus C-1027. (BMC Microbiol. , 2009) PMID 20551990: Manipulation of pathway regulation in Streptomyces globisporus for overproduction of the enediyne antitumor antibiotic C-1027. (J Antibiot (Tokyo). , 2010) Curator's comment: Streptomyces globisporus Putative regulatory protein [PMID:19159491] C-1027の生合成遺伝子SgcR2。 制御遺伝子として同定されたSgcR1,R2,R3のSgcR3に関しての機能解析論文。 sgcR3過剰発現株はC-1027の産生能が上がり、sgcR3欠損株はC-1027が産生されなかった。 また、sgcR3欠損株の転写解析ではsgcA1やsgcC4のような生合成構造遺伝子だけでなく、制御遺伝子sgcR1,sgcR2の転写量も減少した。 cross-complementation studyにて、sgcR3がsgcR1R2のプロモーター領域に直接結合することでsgcR1とsgcR2の転写を活性化した。 [PMID:20551990] SgcR1,SgcR2の機能解析論文。 sgcR1,sgcR2,sgcR3の過剰発現株を各作製し、これらの株におけるC-1027とheptaene産生の変化および生物活性を見ている。 C-1027の生産にpositive activatorとして機能していることが示された。
- mdpE7 (Madu_00410, AY271660 63069-61675, -): putative cytochrome P450. 3.3 modification reduction
  note: MadE7
  PMID 17918933: Characterization of the maduropeptin biosynthetic gene cluster from Actinomadura madurae ATCC 39144 supporting a unifying paradigm for enediyne biosynthesis. (J Am Chem Soc. , 2007) Curator's comment: Maduropeptin生合成遺伝子クラスターの報告 mdpE7: P-450 hydroxylase 12ORFs(MdpE through MdpE11)がenediyne coreの生合成に関与するとしている。 機能解析はされていない。 Related Reference ACC O23365 PmId PMID 19939422: Over-expression of Arabidopsis thaliana carotenoid hydroxylases individually and in combination with a beta-carotene ketolase provides insight into in vivo functions. (Phytochemistry. , 2010) Curator's comment: Arabidopsis thaliana_CYP97B3 Cytochrome P450 97B3 27%id 2e-46 ferredoxin-dependent non-heme di-iron monooxygenases(AtB1)とheme-containing cytochrome P450(CYP) monooxygenases(CYP97A3 and CYP97C1) とhydroxylase候補(CYP97B3)の過剰発現株を作製。alpha-caroteneとbeta-caroteneのbeta-, epsilon-rings の修飾におけるhydroxylase classesの役割を調べた。 foliar carotenoid profiles分析は、CYP97B3がcarotenoid biosynthesisに関与することを示した。そしてknock-out mutantsの解析によりhydroxylase activitiesを確かめた。carotenoid biosynthesisにおいて、multifunctional enzymesとして機能すると示唆された。 Family/Domain FD IPR001128 Curator's comment: [IPR001128] Cytochrome P450 (Family)
- mdpE6 (Madu_00420, AY271660 63617-63066, -): putative NADH-dependent FAD reductase. two-component system (S)-3-(2-chloro-3-hydroxy-4-methoxyphenyl)-3-hydroxypropionic acid; 3.3 modification reduction
  PMID 17918933: Characterization of the maduropeptin biosynthetic gene cluster from Actinomadura madurae ATCC 39144 supporting a unifying paradigm for enediyne biosynthesis. (J Am Chem Soc. , 2007) Curator's comment: Maduropeptin生合成遺伝子クラスターの報告 mdpM: Flavin reductase 12ORFs(MdpE through MdpE11)がenediyne coreの生合成に関与するとしている。 機能解析はされていない。 Related Reference ACC Q8GME2 NITE C1027_00510 PmId PMID 19817865: Characterization of SgcE6, the flavin reductase component supporting FAD-dependent halogenation and hydroxylation in the biosynthesis of the enediyne antitumor antibiotic C-1027. (FEMS Microbiol Lett. , 2009) Curator's comment: Streptomyces globisporus Oxidoreductase C-1027生合成遺伝子 SgcE6の機能解析 Sequence alignmentは、SgcE6がClass I flavin reductasesのHpaC-like subfamilyであることを示した。 SgcE6 は基質として唯一NADHとFADを認識した。FAD and NADH substratesに対するカイネティクス解析は、 flavin reductase enzymesのタイプのKm valuesを示した。 SgcE6は、flavin-dependent halogenase SgcC3 and monooxygenase SgcCへreduced flavinを提供することができるflavin reductaseだとしている。
- mdpE10 (Madu_00430, AY271660 64072-63614, -): putative thioesterase. TEBC family enediyne core; 1.4 Other
  PMID 17918933: Characterization of the maduropeptin biosynthetic gene cluster from Actinomadura madurae ATCC 39144 supporting a unifying paradigm for enediyne biosynthesis. (J Am Chem Soc. , 2007) PMID 12536216: A genomics-guided approach for discovering and expressing cryptic metabolic pathways. (Nat Biotechnol. , 2003) Curator's comment: [PMID:17918933] Maduropeptin生合成遺伝子クラスターの報告 mdpE10: Type II thioesterase 12のORFs(MdpE through MdpE11)はenediyne core生合成に関与すると言っている。 機能解析はされていない。 [PMID:12536216] warhead cassette(UNBL-UNBV-UNBU-PKSE-TEBC)はactinomyceteにおいて全てのenediyne生合成遺伝子座で保存されているが、機能は未知のままである。enediyne warheadのformation, stabilization, or transport に関与しているのではないかと推測している。 MaduropeptinでもMadu_00430-Madu_00470で保存されている。 Related Reference ACC Q8KNG2 NITE Calm_00350 PmId PMID 19357082: Structure and catalytic mechanism of the thioesterase CalE7 in enediyne biosynthesis. (J Biol Chem. , 2009) Curator's comment: Micromonospora echinospora CalE7_calE7 calE7の結晶構造解析 CalEのアミノ酸配列は、typeI, II thioesteraseの特徴を示さないが、hotdog fold thioesteraseに相同性を示す。しかし、hotdog fold thioesteraseが保存するbinding pocketの両側にあるGlu/Asp残基をこのORFは保存していない。 calE7とcalE8をcloning, E.coliにて発現・精製し、構造解析している。HPLCの解析からCalE7はchain lengthの決定因子ではないことを示した。 構造解析からCalE7の基質はCalE8のACP domainのphosphopantetheinyl基に共有結合することが示された。 binding pocketに存在する極性アミノ酸を変異させた株の解析から、活性に必須な残基はArg37であることを示した。そして、Tyr29や水素結合した水分子がbeta-ケトカルボン酸中間体の脱炭酸に関与することが推測された。 さらに、CalE7のhomologであるsgcE10をcloning、発現させ、calE8とsgcE10から発現する産物を解析。産物の構造は主にCalE8やSgcEなどのPKSで決定され、CalE8からpoly
- mdpE (Madu_00440, AY271660 69911-64077, -): polyketide synthase. iterative enediyne core; 1.1 PKS
  note: enediyne PKS; MadE
  modules and substrates: A1 acetyl-CoA; malonyl-CoA
  domain order (lower case is inactive): KS - AT - ACP - KR - DH - PPT
  PMID 17918933: Characterization of the maduropeptin biosynthetic gene cluster from Actinomadura madurae ATCC 39144 supporting a unifying paradigm for enediyne biosynthesis. (J Am Chem Soc. , 2007) PMID 12536216: A genomics-guided approach for discovering and expressing cryptic metabolic pathways. (Nat Biotechnol. , 2003) PMID 25019332: Enediyne polyketide synthases stereoselectively reduce the beta-ketoacyl intermediates to beta-D-hydroxyacyl intermediates in enediyne core biosynthesis. (Org Lett. , 2014) Curator's comment: [PMID:17918933] Maduropeptin生合成遺伝子クラスターの報告 mdpE: Enediyne PKS 配列解析から4つのドメイン(KS, AT, dehydratase(DH), KR)を検知。enediyne PKS familyでは、中央にACP domain, C末端にphosphopantetheinyltransferase (PPTase) domainを持つことが知られている。 enediyne core産生のために12のORFs(MdpE through MdpE11)がある。 mdpEは最低限10の付加タンパク質(MdpE2 through MdpE11)を含むtailoring enzymesにより修飾されnascent linear polyunsaturated polyketide骨格を形成すると推測される。 C-1027生合成遺伝子sgcE, Neocarzinotatin(NCS)生合成遺伝子ncsEの各mutant株へmdpE/E5/E6/E10を導入すると、それぞれの株でC- 1027, NCSの生産が確認され、mdpEはsgcEやncsEを相補出来る事を示した。cloned mdpE enediyne PKS geneはC-1027のsgcE or NCSのncsEをcross-complement出来ると示した。 --- [PMID:12536216] warhead cassette(UNBL-UNBV-UNBU-PKSE-TEBC)はactinomyceteにおいて全てのenediyne生合成遺伝子座で保存されているが、機能は未知のままである。enediyne warheadのformation, stabilization, or transport に関与しているのではないかと推測している。 MaduropeptinでもMadu_00430-Madu_00470で保存されている。 --- [PMID: 25019332] Enediyne Polyketide SynthaseのKR domainについての調査。 Related Reference ACC Q8GME1 NITE C1027_00520 PmId PMID 12183628
- mdpE5 unbU (Madu_00450, AY271660 70900-69908, -): hypothetical protein. enediyne core; 5.3 uncharacterized protein (biosynthesis involved)
  PMID 17918933: Characterization of the maduropeptin biosynthetic gene cluster from Actinomadura madurae ATCC 39144 supporting a unifying paradigm for enediyne biosynthesis. (J Am Chem Soc. , 2007) PMID 12536216: A genomics-guided approach for discovering and expressing cryptic metabolic pathways. (Nat Biotechnol. , 2003) Curator's comment: [PMID:17918933] Maduropeptin生合成遺伝子クラスターの報告 mdpE5: Unknown 12のORFs(MdpE through MdpE11)はenediyne core生合成に関与すると言っている。 機能解析はされていない。 機能解析されているC-1027 SgcE, neocarzinostatin(NCS) NcsEの解析plasmidにmdpE/E5/E6/E10を組み込みC-1027, NCSの合成能を確かめ、相補出来る事を確認している。 [PMID:12536216] warhead cassette(UNBL-UNBV-UNBU-PKSE-TEBC)の報告。 awarhead cassette(UNBL-UNBV-UNBU-PKSE-TEBC)はactinomyceteにおいて全てのenediyne生合成遺伝子座で保存されているが、機能は未知のままである。enediyne warheadのformation, stabilization, or transport に関与しているのではないかと推測している。 UNBUは、7 or 8のmembrane-spanning alpha helicesを持つ内在性膜蛋白質だと推定している。 MaduropeptinでもMadu_00430-Madu_00470で保存されている。
- mdpE4 unbV (Madu_00460, AY271660 72943-70907, -): hypothetical protein. enediyne core; 5.3 uncharacterized protein (biosynthesis involved)
  note: MadE4
  PMID 17918933: Characterization of the maduropeptin biosynthetic gene cluster from Actinomadura madurae ATCC 39144 supporting a unifying paradigm for enediyne biosynthesis. (J Am Chem Soc. , 2007) PMID 12536216: A genomics-guided approach for discovering and expressing cryptic metabolic pathways. (Nat Biotechnol. , 2003) Curator's comment: [PMID:17918933] Maduropeptin生合成遺伝子クラスターの報告 mdpE4: Unknown 12のORFs(MdpE through MdpE11)はenediyne core生合成に関与すると言っている。 機能解析はされていない。 [PMID:12536216] warhead cassette(UNBL-UNBV-UNBU-PKSE-TEBC)の報告。 warhead cassette(UNBL-UNBV-UNBU-PKSE-TEBC)はactinomyceteにおいて全てのenediyne生合成遺伝子座で保存されているが、機能は未知のままである。enediyne warheadのformation, stabilization, or transport に関与しているのではないかと推測している。 UNBVの構造解析は、N末端シグナル配列と共にsecreted proteinを持っていた。 MaduropeptinでもMadu_00430-Madu_00470で保存されている。 Related Reference ACC Q84HJ0 NITE Dynm_00160 PmId PMID 18328078: The biosynthetic genes encoding for the production of the dynemicin enediyne core in Micromonospora chersina ATCC53710. (FEMS Microbiol Lett. , 2008) Curator's comment: Micromonospora chersina_dynU14 DynU14 dynemicin生合成遺伝子 dynE8, orf8, dynU15, dynU14 and orf23の欠損株を作製し、培養液中の産物をHPLCにて検出。orf8はdynemicin Aが検出できたが、dynE8, dynU15, dynU14,orf23の欠損株はdynemicin Aが検出できなかった。ただし、orf23の欠損株はdynemicin Aの新規化合物が検出された。 よって、dynE8, dynU15, dynU14はdynemicin Aに必須であることを示した。 dynU15, U14, T3,E8, E7 は、minimal enediyne cassetteとして知られている遺伝子。 DynU15, U14, T3はconserved unknown proteins。
- mdpE3 unbL (Madu_00470, AY271660 73849-72947, -): hypothetical protein. enediyne core; 5.3 uncharacterized protein (biosynthesis involved)
  PMID 17918933: Characterization of the maduropeptin biosynthetic gene cluster from Actinomadura madurae ATCC 39144 supporting a unifying paradigm for enediyne biosynthesis. (J Am Chem Soc. , 2007) PMID 12536216: A genomics-guided approach for discovering and expressing cryptic metabolic pathways. (Nat Biotechnol. , 2003) Curator's comment: [PMID:17918933] Maduropeptin生合成遺伝子クラスターの報告 mdpE3: Hypothetical [PMID:12536216] warhead cassette(UNBL-UNBV-UNBU-PKSE-TEBC)はactinomyceteにおいて全てのenediyne生合成遺伝子座で保存されているが、機能は未知のままである。enediyne warheadのformation, stabilization, or transport に関与しているのではないかと推測している。 MaduropeptinでもMadu_00430-Madu_00470で保存されている。 Related Reference ACC Q84HJ1 NITE Dynm_00150 PmId PMID 18328078: The biosynthetic genes encoding for the production of the dynemicin enediyne core in Micromonospora chersina ATCC53710. (FEMS Microbiol Lett. , 2008) Curator's comment: Micromonospora chersina_dynU15 DynU15 Dynemicin生合成遺伝子 dynE8, orf8, dynU15, dynU14 and orf23の欠損株を作製し、培養液中の産物をHPLCにて検出。orf8はdynemicin Aが検出できたが、dynE8, dynU15, dynU14,orf23の欠損株はdynemicin Aが検出できなかった。ただし、orf23の欠損株はdynemicin Aの新規化合物が検出された。 よって、dynE8, dynU15, dynU14はdynemicin Aに必須であることを示した。 dynU15, U14, T3, E8, E7は、minimal enediyne cassetteとして知られている遺伝子。 DynU15, U14, T3はconserved unknown proteins。
- mdpE2 (Madu_00480, AY271660 75173-74178, -): hypothetical protein. 5.4 hypothetical protein
  PMID 17918933: Characterization of the maduropeptin biosynthetic gene cluster from Actinomadura madurae ATCC 39144 supporting a unifying paradigm for enediyne biosynthesis. (J Am Chem Soc. , 2007) PMID 12536216: A genomics-guided approach for discovering and expressing cryptic metabolic pathways. (Nat Biotechnol. , 2003) Curator's comment: [PMID:17918933] Maduropeptin生合成遺伝子クラスターの報告 mdpE2: Unknown Maduropeptin生合成遺伝子クラスターはmdpA1からmdpE2までとしている。遺伝子欠損による境界決定はしていない。 Related Reference ACC Q6WS84 NITE Madu_00470 PmId PMID 17918933: Characterization of the maduropeptin biosynthetic gene cluster from Actinomadura madurae ATCC 39144 supporting a unifying paradigm for enediyne biosynthesis. (J Am Chem Soc. , 2007) PMID 12536216: A genomics-guided approach for discovering and expressing cryptic metabolic pathways. (Nat Biotechnol. , 2003) Curator's comment: Actinomadura madurae Putative uncharacterized protein mdpE3_mdpE3 DoBISCUIT:hypothetical protein_mdpE3(unbL) [PMID:17918933] Maduropeptin生合成遺伝子クラスターの報告 mdpE3: Hypothetical このORFについて機能解析されていない。 [PMID:12536216] warhead cassette(UNBL-UNBV-UNBU-PKSE-TEBC)はactinomyceteにおいて全てのenediyne生合成遺伝子座で保存されているが、機能は未知のままである。enediyne warheadのformation, stabilization, or transport に関与しているのではないかと推測している。 MaduropeptinでもMadu_00430-Madu_00470で保存されている。 ACC Q84HJ1 NITE Dynm_00150 PmId PMID 18328078: The biosynthetic genes encoding for the production of the dynemicin enediyne core in Micromonospora chersina ATCC53710. (FEMS Microbiol Lett. , 2008) Curator's commen
- Madu_00490 (AY271660 75463-76965, +): putative aldehyde dehydrogenase. 5.1 general function; EC 1.2.1.-
  note: mdp orf1
  PMID 17918933: Characterization of the maduropeptin biosynthetic gene cluster from Actinomadura madurae ATCC 39144 supporting a unifying paradigm for enediyne biosynthesis. (J Am Chem Soc. , 2007) Curator's comment: Maduropeptin生合成遺伝子クラスターの報告 orf1: Aldehyde dehydrogenase Maduropeptin生合成遺伝子クラスターは、遺伝子産物の推定機能よりmdpA1からmdpE2までとしている。 このORFについて機能解析はしていない。 Related Reference ACC Q4VKV0 PmId Curator's comment: Methylomonas sp. 16a_ald 4, 4'-diapolycopene-dialdehyde dehydrogenase crtNbによって4,4'-diapolycopeneが4,4'-diapolycopene aldehydeに変換され、aldによりその後の4,4'-diapolycopene acidへの酸化反応を行うことを証明。
- Madu_00500 (AY271660 76968-77456, +): putative acetyltransferase. 5.1 general function
  note: mdp orf2
  PMID 17918933: Characterization of the maduropeptin biosynthetic gene cluster from Actinomadura madurae ATCC 39144 supporting a unifying paradigm for enediyne biosynthesis. (J Am Chem Soc. , 2007) Curator's comment: Maduropeptin生合成遺伝子クラスターの報告 orf2: Acetyltransferase Maduropeptin生合成遺伝子クラスターは、遺伝子産物の推定機能よりmdpA1からmdpE2までとしている。 このORFについて機能解析はしていない。 Family/Domain FD IPR000182 Curator's comment: [IPR000182] GNAT domain (Domain)
- Madu_00510 (AY271660 79386-77809, -): putative oxidoreductase. 5.1 general function
  note: mdp rf3
  PMID 17918933: Characterization of the maduropeptin biosynthetic gene cluster from Actinomadura madurae ATCC 39144 supporting a unifying paradigm for enediyne biosynthesis. (J Am Chem Soc. , 2007) Curator's comment: Maduropeptin生合成遺伝子クラスターの報告 orf3: Alcohol dehydrogenase Maduropeptin生合成遺伝子クラスターは、遺伝子産物の推定機能よりmdpA1からmdpE2までとしている。 このORFについて機能解析はしていない。 Related Reference ACC Q00593 PmId PMID 1453953: ( , ) Curator's comment: Pseudomonas oleovorans_alkJ(alcO) Alcohol dehydrogenase [acceptor] alkane metabolismに関与するalkBFGHJKL and alkST operonをクローニングしてシークエンス。AlkJ配列はcholine dehydeogenase, glucose dehydrogenaseなどと相同性があった。AlkJは膜に結合しており、aliphatic medium-chain-length alcoholsをアルデヒドに変換した。P. putida alcohol dehydrogenase (AlcA)欠損株のalkaneでの生育にはAlkJが必須であった。 ACC Q6UPE0 PmId Curator's comment: Rat_Chdh Choline dehydrogenase choline dehydrogenaseのクローニング・塩基配列の決定。mitochondriaに局在。choline dehydrogenase activityあり。
- Madu_00520 (AY271660 79465-80091, +): hypothetical protein. 5.4 hypothetical protein
  note: mdp rf4
  PMID 17918933: Characterization of the maduropeptin biosynthetic gene cluster from Actinomadura madurae ATCC 39144 supporting a unifying paradigm for enediyne biosynthesis. (J Am Chem Soc. , 2007) Curator's comment: Maduropeptin生合成遺伝子クラスターの報告 orf4: Unknown Maduropeptin生合成遺伝子クラスターは、遺伝子産物の推定機能よりmdpA1からmdpE2までとしている。 このORFについて機能解析はしていない。
- Madu_00530 (AY271660 81719-80148, -): putative M28 family peptidase. 5.1 general function

PKS Type: A: TypeI iterative, B: TypeI iterative, C: NRPS
Starter Unit: A: acetyl-CoA, B: acetyl-CoA
Chain Length: A: 8, B: 4
Sugar Unit: madurose
Classification: Enediyne
Activity: Antibiotic, Antitumor
Composition: C39H39ClN2O11, Maduropeptin

References
A genomics-guided approach for discovering and expressing cryptic metabolic pathways. Zazopoulos E, Huang K, Staffa A, Liu W, Bachmann BO, Nonaka K, Ahlert J, Thorson JS, Shen B, Farnet CM. Nat Biotechnol. 21 (2003) 187-90, PMID 12536216
Characterization of the maduropeptin biosynthetic gene cluster from Actinomadura madurae ATCC 39144 supporting a unifying paradigm for enediyne biosynthesis. Van Lanen SG, Oh TJ, Liu W, Wendt-Pienkowski E, Shen B. J Am Chem Soc. 129 (2007) 13082-94, PMID 17918933
Enediyne antitumor antibiotic maduropeptin biosynthesis featuring a C-methyltransferase that acts on a CoA-tethered aromatic substrate. Ling J, Horsman GP, Huang SX, Luo Y, Lin S, Shen B. J Am Chem Soc. 132 (2010) 12534-6, PMID 20718468
Enediyne polyketide synthases stereoselectively reduce the beta-ketoacyl intermediates to beta-D-hydroxyacyl intermediates in enediyne core biosynthesis. Ge HM, Huang T, Rudolf JD, Lohman JR, Huang SX, Guo X, Shen B. Org Lett. 16 (2014) 3958-61, PMID 25019332